# UV-Sensitive Syndrome
Organism: Homo sapiens
Source: DisGeNet, disease

Members (3):
- ERCC6, ERCC8, UVSSA